Relations of Homo sapiens MLH3 in Comparative Toxicogenomics Database, through Pathway Commons
Pathway Commons computed the links between genes from records about chemicals. Many just mean that two genes share a chemical or a treatment in the cited papers.

MLH3 has its expression controlled by PPARA [PMID 19710929].
MLH3 is affected by 17beta-estradiol [PMID 22082530, 23804311]; 5-aza-2'-deoxycytidine [PMID 22082530]; CGP 52608 [PMID 28238834]; FR900359 [PMID 37730182]; Glyphosate [PMID 31295307]; aflatoxin B1 [PMID 27153756]; all-trans-retinoic acid [PMID 33167477]; aristolochic acid A [PMID 33212167]; benzo[a]pyrene [PMID 27901495]; copper(II) sulfate [PMID 19549813]; dicrotophos [PMID 28302478]; leflunomide [PMID 28988120]; methyl methanesulfonate [PMID 23649840]; myristicin [PMID 24792648]; pirinixic acid [PMID 19710929]; sodium arsenite [PMID 23804311]; testosterone [PMID 33359661]; urethane [PMID 28818685]; valproic acid [PMID 23179753, 24383497, 24935251, 25192806, 25979313, 28001369 and 1 more].
MLH3 is in a complex with RORA.